Postulated metabolic pathways for 1,2,3-trichlorobenzene, 1,2,4-trichlorobenzene and 1,3,5-trichlorobenzene (according to ATSDR (2014))
Trichlorobenzene (all isomers). Andrea Hartwig, et al. MAK Collect Occup Health Saf. 2025 Jun 30;10(2). PMC12462665, F1
